Organism: Chlamydomonas reinhardtii (Chlamydomonas smithii)

Sub-pathway: L-arginine from L-ornithine and carbamoyl phosphate
Step 3 of 3: Argininosuccinate lyase, gene ARG7, UniProt P22675, EC 4.3.2.1
  2-(N(omega)-L-arginino)succinate = fumarate + L-arginine [RHEA:24020]

Pathway: L-arginine biosynthesis (amino-acid biosynthesis) in Chlamydomonas reinhardtii (Chlamydomonas smithii).
